Type: protein
Organism: Homo sapiens

Curated causal relations that act on it:
1. FBXL15 (F-box/LRR-repeat protein 15) destabilizes [this protein] by binding.
  Evidence (PMID 21572392; Homo sapiens, HEK-293 cell): Here, we report that F-box and LRR domain-containing protein 15 (FBXL15), an F-box protein of the FBXL family, forms an Skp1-Cullin1-F-box protein-Roc1 (SCF)(FBXL15) ubiquitin ligase complex and targets [this protein] for ubiquitination and proteasomal degradation. FBXL15, through its leucine-rich repeat domain, specifically recognizes the large subdomain within the N-lobe of the [this protein] HECT domain and promotes the ubiquitination of [this protein] on K355 and K357 within the WW-HECT linker region. In this way, FBXL15 positively regulates BMP signalling in mammalian cells.
2. Cullin 1-RBX1-Skp1 (complex: RBX1, SKP1, CUL1) destabilizes [this protein] by polyubiquitination at LYS357 (RDLVQKLkVLRHELS), LYS355 (YERDLVQkLKVLRHE).
  Evidence (PMID 21572392; Homo sapiens, HEK-293 cell): Here, we report that F-box and LRR domain-containing protein 15 (FBXL15), an F-box protein of the FBXL family, forms an Skp1-Cullin1-F-box protein-Roc1 (SCF)(FBXL15) ubiquitin ligase complex and targets [this protein] for ubiquitination and proteasomal degradation. FBXL15, through its leucine-rich repeat domain, specifically recognizes the large subdomain within the N-lobe of the [this protein] HECT domain and promotes the ubiquitination of [this protein] on K355 and K357 within the WW-HECT linker region. In this way, FBXL15 positively regulates BMP signalling in mammalian cells.

Regulated entity: SMURF1
Identifier: Q9HCE7-2
Protein name: E3 ubiquitin-protein ligase SMURF1